# ACSL4 (acyl-CoA synthetase long chain family member 4)

Organism: Homo sapiens
Source: PhosphoSitePlus regulatory sites

Modified sites with a known effect (6):
- T328 phosphorylation: LAHVLELtAEISCFT | domain AMP-binding | function: molecular association, regulation; enzymatic activity, induced | process: carcinogenesis, inhibited | protein binding: ACSL4 (induced) | PMID 35027735
- R339 methylation: SCFTYGCrIGYSSPL | function: protein degradation; molecular association, regulation | protein binding: RNF25 (induced) | note: ACSL4-Induced Ferroptosisn CARM1 inhibited ferroptosis by directly interacting with and methylating ACSL4 at R339 | PMID 37946697
- K388 ubiquitylation: IYKNVMSkVQEMNYI | domain AMP-binding | function: protein degradation | note: inhibition of ACSL4-driven lipid peroxidation and ferroptosis is necessary for CDK1 to promote oxaliplatin resistance in CRC | PMID 37428466
- S447 phosphorylation: LSGGAPLsPQTHRFM | domain AMP-binding | function: protein degradation | note: inhibition of ACSL4-driven lipid peroxidation and ferroptosis is necessary for CDK1 to promote oxaliplatin resistance in CRC | PMID 37428466
- K498 ubiquitylation: PLICCEIkLKDWQEG | domain AMP-binding | function: protein degradation | note: inhibition of ACSL4-driven lipid peroxidation and ferroptosis is necessary for CDK1 to promote oxaliplatin resistance in CRC | PMID 37428466
- K690 ubiquitylation: GLVTDAFkLKRKELR | function: protein degradation | note: inhibition of ACSL4-driven lipid peroxidation and ferroptosis is necessary for CDK1 to promote oxaliplatin resistance in CRC | PMID 37428466

Protein type: EC 6.2.1.3; Ligase; Lipid Metabolism - fatty acid; Membrane protein, integral
UniProt: O60488
